Organism: Homo sapiens
Source: OmniPath, functional category of intercellular communication
Parent category: receptor regulator

Members (1):
- AGRN

Category: proteoglycan